# BARD1 (BRCA1 associated RING domain 1)

Organism: Homo sapiens
Source: TRRUST v2
Content: regulatory links found by sentence-based text mining and checked by hand

Activated targets (1):
- ESR1 (estrogen receptor 1): PMID 20060929
